Reaction: NAD+ + H2O + 3-Aminopropanal <-> NADH + H+ + beta-Alanine (SABIO-RK)

Homo sapiens: aldehyde dehydrogenase (NAD+) (EC 1.2.1.3), ALDH9A1 (P49189). Source: Kinetic and structural analysis of human ALDH9A1 (PMID 30914451).
  3-Aminopropanal + H2O + NAD+ => H+ + NADH + beta-Alanine; rate law Michaelis-Menten; recombinant; 30 °C; concentration(NAD+) 0.001 M, Km(3-Aminopropanal) 5.6e-05 ± 7e-06 M, concentration(3-Aminopropanal) 0 to 0.001 M, Vmax 1.8e-06 ± 1e-07 mol s^-1 g^-1